Curated chemical-gene interactions, Comparative Toxicogenomics Database
Organism: Rattus norvegicus

The compound binds to protein:
- Ar (PMID 16497801)

Compound: 7alpha,11beta-dimethyl-19-nortestosterone (MeSH C501167)
